MNXR133618: exo-(1->4)-alpha-D-glucan lyase

Reaction: 1,5-anhydro-D-fructose + phenol = phenyl-alpha-D-glucoside
Mass and charge balanced.
EC numbers: 4.2.2.13 (exo-(1->4)-alpha-D-glucan lyase)

The same reaction in each source database:
- SABIO-RK 8006: Phenyl alpha-D-glucopyranoside = 1,5-Anhydro-D-fructose + Phenol
